Deoxyribose-phosphate aldolase (gene DEOC, UniProt C4Z3P0, HMDBP12290); also called DERA, 2-deoxy-D-ribose 5-phosphate aldolase, Phosphodeoxyriboaldolase, Deoxyriboaldolase

Organism: Lachnospira eligens ATCC 27750
EC: 4.1.2.4
Specific function: Catalyzes a reversible aldol reaction between acetaldehyde and D-glyceraldehyde 3-phosphate to generate 2-deoxy-D-ribose 5-phosphate.
Domains: DeoC (PF01791)

Associated metabolites:
2-Deoxy-D-ribose

Pathways:
2-deoxy-D-ribose 1-phosphate degradation; pentose phosphate pathway

Gene Ontology:
Biological process: carbohydrate catabolic process; deoxyribonucleotide catabolic process; deoxyribose phosphate catabolic process
Cellular component: cytoplasm
Molecular function: deoxyribose-phosphate aldolase activity

References:
PMID 19321416